ADP-L-glycero-beta-D-manno-heptose biosynthesis in Blochmanniella floridana

Class: Nucleotide-sugar biosynthesis

Sub-pathway: ADP-L-glycero-beta-D-manno-heptose from D-glycero-beta-D-manno-heptose 7-phosphate
Step 1 of 4: Bifunctional protein HldE, gene hldE (Bfl063), UniProt Q7VQQ6, EC 2.7.1.167, 2.7.7.70
  D-glycero-beta-D-manno-heptose 7-phosphate + ATP = D-glycero-beta-D-manno-heptose 1,7-bisphosphate + ADP + H(+) [RHEA:27473]
  D-glycero-beta-D-manno-heptose 1-phosphate + ATP + H(+) = ADP-D-glycero-beta-D-manno-heptose + diphosphate [RHEA:27465]
  Function: Catalyzes the phosphorylation of D-glycero-D-manno-heptose 7-phosphate at the C-1 position to selectively form D-glycero-beta-D-manno-heptose-1,7-bisphosphate.
  Function: Catalyzes the ADP transfer from ATP to D-glycero-beta-D-manno-heptose 1-phosphate, yielding ADP-D-glycero-beta-D-manno-heptose.
  Evidence for the pathway: by sequence model
Step 3 of 4: Bifunctional protein HldE, gene hldE (Bfl063), UniProt Q7VQQ6, EC 2.7.1.167, 2.7.7.70
  D-glycero-beta-D-manno-heptose 7-phosphate + ATP = D-glycero-beta-D-manno-heptose 1,7-bisphosphate + ADP + H(+) [RHEA:27473]
  D-glycero-beta-D-manno-heptose 1-phosphate + ATP + H(+) = ADP-D-glycero-beta-D-manno-heptose + diphosphate [RHEA:27465]
  Function: Catalyzes the phosphorylation of D-glycero-D-manno-heptose 7-phosphate at the C-1 position to selectively form D-glycero-beta-D-manno-heptose-1,7-bisphosphate.
  Function: Catalyzes the ADP transfer from ATP to D-glycero-beta-D-manno-heptose 1-phosphate, yielding ADP-D-glycero-beta-D-manno-heptose.
  Evidence for the pathway: by sequence model
